Pathway figure: Interaction among neuroprotection-related pathways
Paper: Elucidating the multitarget neuroprotective mechanisms of protocatechuic acid in neurological disorders (Review). Xiaoyan Xue, et al. Mol Med Rep. 2026 Jul;34(1). PMC13261331, F1
Candidate Homo sapiens genes, from OCR of the figure and alias matching: APOE, PSEN1, APP, PSEN2, MAPT, TARDBP, HTT, PINK1, SNCA, TNF, NGF, BDNF, GDNF

Caption: Interaction among neuroprotection-related pathways. Abnormal protein aggregation, toxin-induced nerve injury through REDOX homeostasis modulation, the neurotrophic factor/TrkB/PI3K/Akt pathway, glutamate-mediated excitotoxicity, microglia activation and mitochondrial dysfunction are the basis of the crosstalk among CNS injury-related molecules. CNS, central nervous system; α-syn, α-synuclein; Aβ, amyloid-β; mHTT, mutant huntingtin; TDP-43, TAR DNA-binding protein 43; ROS, reactive oxygen species; TrkB, tropomyosin receptor kinase B; GDNF, glial cell line-derived neurotrophic factor; MDA, malondialdehyde; BBB, blood-brain barrier; BDNF, brain-derived neurotrophic factor; NGF, nerve neurotrophic factor; 5-HT, 5-hydroxytryptamine; DA, dopamine; NE, norepinephrine; TNF-α, tumor necrosis factor-α; IL, interleukin-6
